GZMK: innate immunity interactions
Curated in InnateDB. Organism: Homo sapiens.

Cleavage reaction involving GZMK and HNRNPK (protein cleavage; GZMK as enzyme, HNRNPK as enzyme target). protease assay, PMID 19059912
Cleavage reaction involving GZMK and SET (protein cleavage; GZMK as enzyme, SET as enzyme target). protease assay, T cell, T-lymphocyte cell line, PMID 17008916; protease assay, T cell, T-lymphocyte cell line, PMID 19059912
Cleavage reaction involving GZMK and SSB (protein cleavage; GZMK as enzyme, SSB as enzyme target). protease assay, PMID 19039329
Cleavage reaction involving GZMK and TUBB3 (protein cleavage; GZMK as enzyme, TUBB3 as enzyme target). protease assay, T cell, T-lymphocyte cell line, PMID 19059912